Yohakusan
KEGG drug D09043

Properties
* Component: Myrica, Phellodendron bark, Sichuan-pepper

Efficacy
* Analgesic, Anti-inflammatory

Classification
* Risk category of Japanese OTC drugs > Second-class OTC drugs > TCM formulas > Yohakusan
* Traditional Chinese Medicine in Japan > Formulas > Other formulas > Formulas for external use

Cross-references
* PubChem: 96025725
